Compound: Morphine-3-glucuronide
KEGG compound C16643

[Properties]
  Formula: C23H27NO9
  Exact mass: 461.1686
  Mol weight: 461.46

[Reactions]
  Morphine + UDP-glucuronate <=> Morphine-3-glucuronide + UDP (R08262, EC 2.4.1.17)

[Pathways]
  Drug metabolism - cytochrome P450 (map00982)
  Bile secretion (map04976)

[Classification]
  Glycosides > O-glycosides > Glycoalkaloid

[Cross-references]
  CAS: 20290-09-9
  PubChem: 51090968
  ChEBI: 80631
  J-GLOBAL: J125.691B
